Selected transformation pathways of tamoxifen and the main CYP enzymes involved
Tamoxifen Pharmacogenomics: The Role of CYP2D6 as a Predictor of Drug Response. MP Goetz, et al. Clin Pharmacol Ther. ;83(1):160-166. PMC2752373, F1

Selected transformation pathways of tamoxifen and the main CYP enzymes involved. The relative contribution of each pathway to the overall oxidation of tamoxifen is shown by the thickness of the arrow, and the principal P450 isoforms responsible are highlighted in larger fonts. Modified in part from Jin, Y. et al. J. Natl. Cancer Inst. 97, 30–39 (2005).

Possible Homo sapiens genes, matched automatically to the figure's text: CYP2D6, CYP2C9, CYP2B6, CYP2C19, TAM
